Pathway figure: Core pyrethrin biosynthetic pathway
Paper: Pyrethrin Biosynthesis: From a Phytohormone to Specialized Metabolite. Raimund Nagel. Plant Physiol. 2019 Nov;181(3):836-837. PMC6836815, F1

Caption: Core pyrethrin biosynthetic pathway. The enzyme(s) for jasmone and cinerolone biosynthesis are unknown, as indicted with question marks. TcJMH is the T. cinerariifolium jasmolone hydroxylase and TcGLIP is the GDSL lipase-like protein that links one of the irregular monoterpene parts of the molecule to cinerolone, jasmolone, or pyrethrolone. TcPYS is the pyrethrolone synthase investigated by , which, unusually for a CYP, catalyzes a desaturation reaction. (Adapted from .)
